# RNF5 (ring finger protein 5)

Organism: Homo sapiens
Source: UbiBrowser, known E3 ligase substrates

E3 family: RING

Substrates (10):
- CFTR (CF transmembrane conductance regulator): JB12 cooperates with cytosolic Hsc70 and the ubiquitin ligase RMA1 to target CFTR and CFTR F508 for degradation; PMID 21148293
- IRF3 (interferon regulatory factor 3): JMJD6 negatively regulates cytosolic RNA induced antiviral signaling by recruiting RNF5 to promote activated IRF3 K48 ubiquitination; PMID 33684176
- JKAMP (JNK1/MAPK8 associated membrane protein): Regulation of endoplasmic reticulum-associated degradation by RNF5-dependent ubiquitination of JNK-associated membrane protein (JAMP); PMID 19269966
- MAVS (mitochondrial antiviral signaling protein): PMID 20483786
- PXN (paxillin): RNF5 requires intact RING and C-terminal domains to mediate paxillin ubiquitination; PMID 12861019
- SCAP (SREBF chaperone): Mechanistic studies revealed that RNF5 binds to the transmembrane domain of SCAP and ubiquitinates the Lys-305 located in cytosolic loop 2 of SCAP; PMID 32054686
- SLC26A4 (solute carrier family 26 member 4): PMID 22750442
- sopA: PMID 22199232
- STING1 (stimulator of interferon response cGAMP interactor 1): PMID 19285439
- UBE2L3 (ubiquitin conjugating enzyme E2 L3): PMID 22199232
